Regulon: MetR regulon
Species: Pseudomonas syringae pv. tomato str. DC3000
Database: RegPrecise 3
Biological process: Methionine biosynthesis
Effector: Homocysteine
Regulator family: LysR
Regulator locus tag: PSPTO4180
Regulog: MetR - Pseudomonadaceae
Regulator type: Transcription factor
Regulation mode: repressor (activator)
Size: 3 genes in 3 operons
Method: comparative genomics reconstruction; positions are relative to the first gene's start codon

Regulated operons:
Operon metH
  Site: CATGAATGATTTTCATG at -99 (score 4.9)
  metH (PSPTO2732): 5-methyltetrahydrofolate--homocysteine methyltransferase, B12-dependent (EC 2.1.1.13)
Operon metR
  Site: CATGAGACAAACTCATT at -59 (score 5.5)
  metR (PSPTO4180): Homocysteine-responsive transcriptional regulator of methionine metabolism, LysR family
Operon metE
  Site: AATGAGTTTGTCTCATG at -64 (score 5.5)
  metE (PSPTO4179): 5-methyltetrahydropteroyltriglutamate--homocysteine methyltransferase (EC 2.1.1.14)
